MAPK_large_19june2013 (GINsim logical model, repository sybila/biodivine-boolean-models) (part 2 of 2)

Logical model representing MAPK cascades activation following EGFR, FGFR3, TGFBR and DNA damage stimuli.
Proliferation, Apoptosis and Growth arrest outputs (in blue) provide a readout of the contributions of the three main MAPK pathways (ERK, p38, JNK) to cell fate decision.
Input signals are emphasised in pink, whereas the reference MAPK are emphasised in lila.

- TAK1: levels 0-1. MAP3K7 = mitogen-activated protein kinase kinase kinase 7  VARIABLE: TAK1 phosphorylation level  Activated TGFBR1/TGFBR2 complex attracts the TAB2/TAB3 proteins which promote activation of TAK1 (by phosphorylation), leading to activation of p38 and JNK. PMID:20060931
- RAF: levels 0-1. RAF1 = v-raf-1 murine leukemia viral oncogene homolog 1 BRAF = v-raf murine sarcoma viral oncogene homolog B1 ARAF = v-raf murine sarcoma 3611 viral oncogene homolog  VARIABLE: RAF (any isoform) phosphorylation  Once activated, Raf family members are capable of initiating the phosphorylation cascade, whereby Raf activates MEK, and MEK in turn activates ERK. PMID:17496910  PKCalpha directly phosphorylates and activates Raf-1. PMID:8321321  Activated Ras recruits cytoplasmic Raf (MAPKKK) for activation. There are three mammalian serine/threonine Raf kinases: A-Raf, B-Raf, and Raf-1 (also known a
- p14: levels 0-1. CDKN2A = cyclin-dependent kinase inhibitor 2A (melanoma, p16, inhibits CDK4)  VARIABLE: p14 activation level  MYC inhibits p16, whereas it activates p14. The MDM2 gene is transcriptionally inhibited by p14. PMID:17158541
- DUSP1: levels 0-1. DUSP1 = dual specificity phosphatase 1  VARIABLE: DUSP1 gene expression level  DUSP1 is a CREB target gene. PMID:19815709  DUSP1 preferentially inactivates JNK and p38. PMID:19436832
- ATM: levels 0-1. ATM = ataxia telangiectasia mutated  VARIABLE: ATM phosphorylation level  ATM autophosphorylates itself at serine 1981 in response to DNA damage and some other cellular stresses. PMID:18235226  Ataxia telangiectasia mutated (ATM) is activated in response to DNA damage and directly phosphorylates TAOK. PMID:18855897  ATM phosphorylates p53 at ser15 and stabilize it. PMID:15140942
- GAB1: levels 0-1. GAB1 = GRB2-associated binding protein 1  VARIABLE: GAB1 phosphorylation level  Grb2 recruits the docking protein Gab1, which is tyrosine phosphorylated by EGFR or FGFR, leading to recruitment and activation of the PI3K-Akt cell survival pathway. PMID:15567848  Recruitment of PI 3-kinase by Gab1 results in a positive-feedback loop mediated by binding of the PH domain of Gab1 to the product of PI3-kinase activation, phosphatidylinositol-3,4,5-triphosphate. PMID:15199124
- FOS: levels 0-1. FOS = FBJ murine osteosarcoma viral oncogene homolog  VARIABLE: FOS phosphorylation level  Further observations: ELK1 or CREB are supposed to induce FOS gene expression, ERK or RSK are supposed to activate it  AP-1 is a heterodimer comprised of bZIP transcription factors, typically c-Jun and JunD, along with members of the fos (usually c-Fos) and ATF (usually ATF2) families. All bZIP transcription factors contain leucine zippers that enable homo- and heterodimerisation, and AP-1 components are organised into Jun-Jun, Jun-Fos, or Jun-ATF dimers. ELK1 induces c-fos expression. PMID:11274345  FOS
- AKT: levels 0-1. AKT1 = v-akt murine thymoma viral oncogene homolog 1 AKT2 = v-akt murine thymoma viral oncogene homolog 2 AKT3 = v-akt murine thymoma viral oncogene homolog 3  VARIABLE: AKT (any isoform) phosphorylation level  Grb2 recruits the docking protein Gab1, which is tyrosine phosphorylated by FGFR, leading to recruitment and activation of the PI3K-Akt cell survival pathway. EGF stimulates a cell survival pathway mediated by phosphoinositide 3-kinase (PI3K) and the protein kinase Akt by an indirect mechanism in which tyrosine phosphorylation of the docking protein Gab1 or ErbB3 by EGFR leads to recrui
- MYC: levels 0-1. MYC = v-myc myelocytomatosis viral oncogene homolog (avian)  VARIABLE: MYC activation level (implies gene expression)  Modelling hypotheses: MSK determines MYC gene expression, so it is always needed for MYC activation; MAX activates MYC protein; AKT inhibits GSK3B, which in turn inactivates MYC protein  Translocation of ERK into the nucleus activates the mitogen activated and stress-activated protein kinase 1 (MSK1), a histone H3 kinase that can relax chromatin, thus making it more transcriptionally accessible. This alteration in the chromatin state induces MYC, a gene that encodes the c-Myc
- GRB2: levels 0-1. GRB2 = growth factor receptor-bound protein 2  VARIABLE: GRB2 recruitment by activated RTKs  Grb2 is an adaptor protein, normally present in cytosol. It is recruited to the plasma membrane by activated RTKs. Sos is recruited from the cytosol to the plasma membrane as a result of its constitutive interaction with Grb2. It is in an autoinhibited state. PMID:17496910  The signaling pathways activated by FGFRs substantially overlap with those activated by EGFRs. Grb2 molecules recruit the nucleotide exchange factor SOS, leading to the activation of the Ras-MAPK signaling cascade. Grb2 recruits the
- p70: levels 0-1. RPS6KB1 = ribosomal protein S6 kinase, 70kDa, polypeptide 1 RPS6KB2 = ribosomal protein S6 kinase, 70kDa, polypeptide 2  VARIABLE: p70 (any isoform) phosphorylation level  PDK1 is a PI3K target, leading to activation of p70 (through phosphorylation) and subsequent cell growth. PMID:12040186  p70 activation requires both ERK cascade and PI3K/AKT cascade, at least in some cell types. PMID:11940578, PMID:10601235, PMID:11431469
- PPP2CA: levels 0-1. PPP2CA = protein phosphatase 2, catalytic subunit, alpha isozyme  VARIABLE: PPP2CA activation level  MEK is continuously dephosphorylated by PP2A (PPP2CA), whose activity is stimulated by p38: p38 activity increases the physical association between PP2A and MEK/ERK complex. PMID:18039929
- PKC: levels 0-1. PRKCA = protein kinase C, alpha PRKCB = protein kinase C, beta PRKCG = protein kinase C, gamma  VARIABLE: PKC (any isoform) enzymatic activity  Recruitment to the membrane and tyrosine phosphorylation enhance the enzymatic activity of PLC-g, leading to the formation of two second messengers, diacylglycerol (DAG) and inositol 1,4,5-trisphosphate (IP3). IP3 releases Ca2+ from internal stores, which in turn acts in concert with DAG to translocate protein kinase C (PKC) to the cell membrane and stimulate its enzymatic activity. PMID:15567848  PKC may cause phosphorylation of EGFR, leading to a dec
- MTK1: levels 0-1. MAP3K4 = mitogen-activated protein kinase kinase kinase 4  VARIABLE: MTK1 phosphorylation level  The delayed activation of p38 by TGFbeta is mediated mainly by Smad-dependent GADD45beta expression and by its subsequent activation of MTK1. Expression of GADD45 genes in mammalian cells strongly activates co-expressed MTK1, as well as p38 and JNK, the MAPKs downstream of MTK1. PMID:21614932
- RAS: levels 0-1. HRAS = v-Ha-ras Harvey rat sarcoma viral oncogene homolog KRAS = v-Ki-ras2 Kirsten rat sarcoma viral oncogene homolog NRAS = neuroblastoma RAS viral (v-ras) oncogene homolog  VARIABLE: RAS (any isoform) phosphorylation level  Grb2 molecules recruit the nucleotide exchange factor SOS, leading to the activation of the Ras-MAPK signaling cascade. Most of the signals activating the ERK pathway are initiated through receptor-mediated activation of the small G-protein, Ras. Ras is a membrane-bound protein activated through the exchange of bound GDP to GTP. The process of activating Ras thereby requi
- ATF2: levels 0-1. ATF2 = activating transcription factor 2  VARIABLE: ATF2 phosphorylation level  AP-1 is a heterodimer comprised of bZIP transcription factors, typically c-Jun and JunD, along with members of the fos (usually c-Fos) and ATF (usually ATF2) families. All bZIP transcription factors contain leucine zippers that enable homo- and heterodimerisation, and AP-1 components are organised into Jun-Jun, Jun-Fos, or Jun-ATF dimers. JNK and p38 can both phosphorylate ATF2 at Thr69 and Ser71. PMID:11274345
- TAOK: levels 0-1. TAOK1 = TAO kinase 1 TAOK2 = TAO kinase 2 TAOK3 = TAO kinase 3  VARIABLE: TAOK (any isoform) phosphorylation level  Ataxia telangiectasia mutated (ATM) is activated in response to DNA damage and directly phosphorylates TAOK. PMID:18855897  TAO kinases are MAP3Ks that function upstream of p38 and JNK. PMID:21614932
- PTEN: levels 0-1. PTEN = phosphatase and tensin homolog  VARIABLE: PTEN protein expression level  p53 induces transcription of the PTEN gene and elevates cellular levels of the PTEN protein, which in turn inhibits activation of Akt. PMID:12217521
- SMAD: levels 0-1. SMAD2 = SMAD family member 2 SMAD3 = SMAD family member 3 SMAD4 = SMAD family member 4  VARIABLE: SMAD gene (any isoform) expression level  Smad-dependent gene expression can provoke p38 activation in response to TGFbeta. GADD45beta was identified as the TGFbeta-inducible gene whose expression activates the p38 pathway. PMID:21614932

Logical rules
- PDK1: level 1 if PI3K; otherwise 0
   inputs: PI3K (activates)
   PMID 12040186
- FRS2: level 1 if FGFR3 and not SPRY and not GRB2; otherwise 0
   inputs: FGFR3 (activates), SPRY (inhibits), GRB2 (inhibits)
   PMID 11447289, PMID 15173823, PMID 11997436
- PI3K: level 1 if GAB1 or (RAS and SOS); otherwise 0
   inputs: SOS (activates), GAB1 (activates), RAS (activates)
   PMID 15567848, PMID 15199124, PMID 21779497
- ELK1: level 1 if ERK or JNK or p38; otherwise 0
   inputs: JNK (activates), p38 (activates), ERK (activates)
   PMID 16393692, PMID 20506250, PMID 11274345
- FOXO3: level 1 if JNK and not AKT; otherwise 0
   inputs: JNK (activates), AKT (inhibits)
   PMID 20028971, PMID 20978166, PMID 12040186
- Growth_Arrest: level 1 if p21; otherwise 0
   inputs: p21 (activates)
   PMID 8614832
- FGFR3: level 1 if FGFR3_stimulus and not (GRB2 or PKC); otherwise 0
   inputs: FGFR3_stimulus (activates), GRB2 (inhibits), PKC (inhibits)
   PMID 15567848, PMID 11447289, PMID 1656221, PMID 9694798, PMID 8622701, PMID 14699054
- MSK: level 1 if ERK or p38; otherwise 0
   inputs: p38 (activates), ERK (activates)
   PMID 15187187, PMID 17158541
- MDM2: level 1 if (p53 or AKT) and not p14; otherwise 0
   inputs: p53 (activates), p14 (inhibits), AKT (activates)
   PMID 17158541, PMID 11850850
- JNK: level 1 if (TAOK and MAP3K1_3) or (MAP3K1_3 and MTK1) or (TAOK and MTK1) or (TAK1 and MTK1) or (TAK1 and MAP3K1_3) or (TAK1 and TAOK) or ((TAOK or MTK1 or MAP3K1_3 or TAK1) and not DUSP1); otherwise 0
   inputs: MAP3K1_3 (activates), TAK1 (activates), DUSP1 (inhibits), MTK1 (activates), TAOK (activates)
   PMID 21614932, PMID 19436832, PMID 20028971, PMID 11274345, PMID 20060931
- TGFBR: level 1 if TGFBR_stimulus; otherwise 0
   inputs: TGFBR_stimulus (activates)
   PMID 21614932, PMID 17673906
- AP1: level 1 if JUN and (FOS or ATF2); otherwise 0
   inputs: JUN (activates), FOS (activates), ATF2 (activates)
   PMID 11274345, PMID 18039929
- SOS: level 1 if GRB2 and not RSK; otherwise 0
   inputs: RSK (inhibits), GRB2 (activates)
   PMID 17496910, PMID 18039929, PMID 21779497, PMID 9242373
- p38: level 1 if (TAOK and MAP3K1_3) or (MAP3K1_3 and MTK1) or (TAOK and MTK1) or (TAK1 and MTK1) or (TAK1 and MAP3K1_3) or (TAK1 and TAOK) or ((TAOK or MTK1 or MAP3K1_3 or TAK1) and not DUSP1); otherwise 0
   inputs: MAP3K1_3 (activates), TAK1 (activates), DUSP1 (inhibits), MTK1 (activates), TAOK (activates)
   PMID 21614932, PMID 19436832, PMID 11274345, PMID 15187187, PMID 20506250, PMID 18039929
- MAX: level 1 if p38; otherwise 0
   inputs: p38 (activates)
   PMID 11274345
- ERK: level 1 if MEK1_2; otherwise 0
   inputs: MEK1_2 (activates)
   PMID 17496910, PMID 18039929, PMID 15173823, PMID 12792650, PMID 15187187, PMID 15239952
- Apoptosis: level 1 if not BCL2 and not ERK and FOXO3 and p53; otherwise 0
   inputs: FOXO3 (activates), ERK (inhibits), BCL2 (inhibits), p53 (activates)
   PMID 20978166, PMID 19641508, PMID 12792650, PMID 12040186
- Proliferation: level 1 if p70 and MYC and not p21; otherwise 0
   inputs: p21 (inhibits), MYC (activates), p70 (activates)
   PMID 12040186, PMID 11805123, PMID 8614832
- BCL2: level 1 if CREB and AKT; otherwise 0
   inputs: CREB (activates), AKT (activates)
   PMID 19815709, PMID 12040186
- GADD45: level 1 if SMAD or p53; otherwise 0
   inputs: p53 (activates), SMAD (activates)
   PMID 21614932, PMID 11274345
- p21: level 1 if not AKT and p53; otherwise 0
   inputs: p53 (activates), AKT (inhibits)
   PMID 11882383, PMID 17158541, PMID 8614832
- SPRY: level 1 if ERK; otherwise 0
   inputs: ERK (activates)
   PMID 15173823
- RSK: level 1 if ERK; otherwise 0
   inputs: ERK (activates)
   PMID 15239952, PMID 16393692, PMID 9242373
- p53: level 1 if (ATM and p38) or ((ATM or p38) and not MDM2); otherwise 0
   inputs: MDM2 (inhibits), p38 (activates), ATM (activates)
   PMID 15140942, PMID 21614932, PMID 17158541, PMID 11274345, PMID 19641508, PMID 12217521
- PLCG: level 1 if EGFR or FGFR3; otherwise 0
   inputs: FGFR3 (activates), EGFR (activates)
   PMID 1656221, PMID 2472219, PMID 15567848, PMID 17496910, PMID 16488589
- MEK1_2: level 1 if (RAF or MAP3K1_3) and not (PPP2CA or AP1); otherwise 0
   inputs: AP1 (inhibits), MAP3K1_3 (activates), RAF (activates), PPP2CA (inhibits)
   PMID 17496910, PMID 18039929
- JUN: level 1 if JNK; otherwise 0
   inputs: JNK (activates)
   PMID 11274345
- EGFR: level 1 if (EGFR_stimulus or SPRY) and not (PKC or GRB2); otherwise 0
   inputs: EGFR_stimulus (activates), SPRY (activates), GRB2 (inhibits), PKC (inhibits)
   PMID 15567848, PMID 15173823, PMID 6321473, PMID 17496910, PMID 2472219
- CREB: level 1 if MSK; otherwise 0
   inputs: MSK (activates)
   PMID 15187187, PMID 19815709
- MAP3K1_3: level 1 if RAS; otherwise 0
   inputs: RAS (activates)
   PMID 11274345
- TAK1: level 1 if TGFBR; otherwise 0
   inputs: TGFBR (activates)
   PMID 20060931
- RAF: level 1 if (RAS or PKC) and not (ERK or AKT); otherwise 0
   inputs: ERK (inhibits), AKT (inhibits), PKC (activates), RAS (activates)
   PMID 17496910, PMID 8321321, PMID 18039929, PMID 19933846
- p14: level 1 if MYC; otherwise 0
   inputs: MYC (activates)
   PMID 17158541
- DUSP1: level 1 if CREB; otherwise 0
   inputs: CREB (activates)
   PMID 19815709, PMID 19436832
- ATM: level 1 if DNA_damage; otherwise 0
   inputs: DNA_damage (activates)
   PMID 18235226, PMID 18855897, PMID 15140942
- GAB1: level 1 if GRB2 or PI3K; otherwise 0
   inputs: PI3K (activates), GRB2 (activates)
   PMID 15567848, PMID 15199124
- FOS: level 1 if ERK and RSK and (ELK1 or CREB); otherwise 0
   inputs: ELK1 (activates), ERK (activates), RSK (activates), CREB (activates)
   PMID 11274345, PMID 19815709, PMID 16393692
- AKT: level 1 if PDK1 and not PTEN; otherwise 0
   inputs: PDK1 (activates), PTEN (inhibits)
   PMID 15567848, PMID 12040186, PMID 11882383, PMID 10869359, PMID 11850850, PMID 12217521
- MYC: level 1 if (MSK and MAX) or (MSK and AKT); otherwise 0
   inputs: MSK (activates), MAX (activates), AKT (activates)
   PMID 17158541, PMID 11274345, PMID 12040186, PMID 11805123
- GRB2: level 1 if EGFR or FRS2 or TGFBR; otherwise 0
   inputs: FRS2 (activates), TGFBR (activates), EGFR (activates)
   PMID 17496910, PMID 15567848, PMID 11997436, PMID 17673906, PMID 11447289
- p70: level 1 if PDK1 and ERK; otherwise 0
   inputs: PDK1 (activates), ERK (activates)
   PMID 12040186, PMID 11940578, PMID 10601235, PMID 11431469
- PPP2CA: level 1 if p38; otherwise 0
   inputs: p38 (activates)
   PMID 18039929
- PKC: level 1 if PLCG; otherwise 0
   inputs: PLCG (activates)
   PMID 15567848, PMID 6321473, PMID 8321321, PMID 9694798, PMID 8622701, PMID 14699054
- MTK1: level 1 if GADD45; otherwise 0
   inputs: GADD45 (activates)
   PMID 21614932
- RAS: level 1 if SOS or PLCG; otherwise 0
   inputs: SOS (activates), PLCG (activates)
   PMID 18039929, PMID 11274345, PMID 21779497, PMID 16488589
- ATF2: level 1 if JNK or p38; otherwise 0
   inputs: JNK (activates), p38 (activates)
   PMID 11274345
- TAOK: level 1 if ATM; otherwise 0
   inputs: ATM (activates)
   PMID 18855897, PMID 21614932
- PTEN: level 1 if p53; otherwise 0
   inputs: p53 (activates)
   PMID 12217521
- SMAD: level 1 if TGFBR; otherwise 0
   inputs: TGFBR (activates)
   PMID 21614932